Dichlorvos
Sander lucioperca, Comparative Toxicogenomics Database, MeSH D004006

Dichlorvos results in decreased activity of protein:
- ACHE (PMID 11246494)
